EIF2AK4 (eukaryotic translation initiation factor 2 alpha kinase 4)
Signalling relations curated in SPIKE. Organism: Homo sapiens.

Upstream: PRKDC inhibits (-) EIF2AK4 by phosphorylation [Powley 2009, PMID 19451221]
Upstream: DNA-PK inhibits (-) EIF2AK4 by phosphorylation [Powley 2009, PMID 19451221]
Downstream: EIF2AK4 inhibits (-) EIF2S1 by phosphorylation [Klann 2004, PMID 15550948] [Jiang 2005, PMID 15355306]
Downstream: EIF2AK4 inhibits (-) EIF2A by transcription regulation [Ungureanu 2006, PMID 16595687]
Interacts with: EWSR1 (Y2H) [PMID 16189514, 17145710]